alverine
Homo sapiens, Comparative Toxicogenomics Database, MeSH C010846

Alverine results in decreased activity of protein:
- KCNH2 (PMID 28551711)
